Data on one enzyme class from the literature (BRENDA) (part 8 of 10)
Reaction: Procollagen L-proline + 2-oxoglutarate + O2 = procollagen trans-4-hydroxy-L-proline + succinate + CO2
KM in Arabidopsis thaliana: Km values of enzyme for peptides representing transcription factor HIF alpha sequences and containing only one proline residue [Hieta 2002]; 0.0002 mM for poly(L-proline) [Hieta 2002]; 0.0002 mM for poly(L-proline) (MW: 10000-20000) [Hieta 2002]; 0.0002 mM for poly(L-proline) (isoform P4H1) [Hieta 2002]; 0.0002 mM for poly(L-proline) (isoform P4H4) [Hieta 2002]; 0.0002 mM for poly(L-proline) (isoform P4H7) [Hieta 2002]; 0.002 mM for poly(L-proline) [Hieta 2002]; 0.002 mM for (Pro-Ala-Pro-Lys)10 [Hieta 2002]; 0.002 mM for poly(L-proline) (MW: 5000-10000) [Hieta 2002]; 0.002 mM for poly(L-proline) (isoform P4H1) [Hieta 2002]; 0.002 mM for poly(L-proline) (isoform P4H4) [Hieta 2002]; 0.002 mM for poly(L-proline) (isoform P4H7) [Hieta 2002]; 0.004 mM for (Pro-Glu-Pro-Pro-Ala)5 [Hieta 2002]; 0.01 mM for Ser-Pro-Pro-Pro-Pro-Val-Ser-Pro-Pro-Pro-Val-Ser-Pro-Pro-Pro-Pro-Val [Hieta 2002]; 0.02 mM for (Ser-Pro-Lys-Pro-Pro)5 [Hieta 2002]; 0.02 mM for (Ala-Thr-Pro-Pro-Pro-Val)3 [Hieta 2002]; 0.04 mM for Ser-Pro-Pro-Pro-Val-Tyr-Lys-Ser-Pro-Pro-Pro-Pro-Val-Lys-His-Tyr-Ser-Pro-Pro-Pro-Val [Hieta 2002]; 0.06 mM for (Pro-Pro-Gly)10 [Hieta 2002]; 0.06 mM for (L-Pro-L-Pro-Gly)10 (isoform P4H1) [Hieta 2002]; 0.06 mM for (L-Pro-L-Pro-Gly)10 (isoform P4H4) [Hieta 2002]; 0.06 mM for (L-Pro-L-Pro-Gly)10 (isoform P4H7) [Hieta 2002]; 0.09 mM for (Pro-Ala-Pro-Lys)3 [Hieta 2002]; 0.09 mM for (L-Pro-L-Ala-L-Pro-L-Lys)3 (isoform P4H1) [Hieta 2002]; 0.09 mM for (L-Pro-L-Ala-L-Pro-L-Lys)3 (isoform P4H4) [Hieta 2002]; 0.09 mM for (L-Pro-L-Ala-L-Pro-L-Lys)3 (isoform P4H7) [Hieta 2002]; 0.1 mM for (Ala-Pro-Gly)5 [Hieta 2002]; 0.12 mM for (Pro-Pro-Gly)5 [Hieta 2002]; 0.12 mM for (L-Pro-L-Pro-Gly)5 (isoform P4H1) [Hieta 2002]; 0.12 mM for (L-Pro-L-Pro-Gly)5 (isoform P4H4) [Hieta 2002]; 0.12 mM for (L-Pro-L-Pro-Gly)5 (isoform P4H7) [Hieta 2002]; 0.13 mM for 2-oxoglutarate [Hieta 2002, Myllyharju 2003]; 0.28 mM for (Pro-Ala-Gly)5 [Hieta 2002]; 0.005 mM for Fe2+ [Tiainen 2005]; 0.03 mM for poly L-proline (molecular weight 5000-10000 Da) [Tiainen 2005]; 0.13 mM for poly L-proline (molecular weight 30000-40000 Da) [Tiainen 2005]; 0.17 mM for 2-oxoglutarate [Tiainen 2005]; 0.3 mM for ascorbate [Tiainen 2005, Myllyharju 2003]; 0.38 mM for SPPPPVYKSPPPPVKHYSPPPV (sequence present in extensin) [Tiainen 2005]; 0.66 mM for SPPPPVSPPPVSPPPPV (sequence present in extensin) [Tiainen 2005]; 1.26 mM for (ATPPPV)3 (sequence present in arabinogalactan protein) [Tiainen 2005]; 0.0002 mM for poly(L-proline) (molecular weight 20000-40000 Da) [Myllyharju 2003]
KM in Arabidopsis thaliana: 0.002 mM for poly(L-proline) (molecular weight 5000-10000 Da) [Myllyharju 2003]; 0.016 mM for Fe2+ [Myllyharju 2003]; 0.06 mM for (L-Pro-L-Pro-Gly)10 [Myllyharju 2003]
Function in Arabidopsis thaliana: malfunction (an Arabidopsis AtP4H3 T-DNA knock out mutant line shows higher sensitivity to anoxic treatment possibly due to lower induction of the fermentation pathway genes, ADH and PDC1, and of sucrose synthases, SUS1 and SUS4. This sensitivity to anoxia is accompanied by lower protein levels of AGPs-bound epitopes such as LM14 in the mutant line and induction of extensins-bound epitopes, while the expression levels of the majority of the AGPs genes are stable throughout a low oxygen time course. The lower AGPs content might be related to altered frequency of proline hydroxylation occurrence in the p4h3 line) [Konkina 2021]
Variants in Arabidopsis thaliana: H180A (the mutation completely inactivates the enzyme) [Hieta 2002]; H180Q (the mutation completely inactivates the enzyme) [Hieta 2002]; H260A (the mutation completely inactivates the enzyme) [Hieta 2002]; H260Q (the mutation completely inactivates the enzyme) [Hieta 2002]; K270A (the mutation completely inactivates the enzyme) [Hieta 2002]; K270R (the mutation completely inactivates the enzyme) [Hieta 2002]; N182A (the mutation completely inactivates the enzyme) [Hieta 2002]; N182Q (the mutation completely inactivates the enzyme) [Hieta 2002]; R278A (the mutation completely inactivates the enzyme) [Hieta 2002]; R278H (the mutation reduces the enzyme activity to approximately 26%) [Hieta 2002]; S272A (the mutation reduces the enzyme activity by 83%) [Hieta 2002]
Subunits in Arabidopsis thaliana: monomer [Hieta 2002]; monomer (1 * 35000, SDS-PAGE) [Tiainen 2005]; tetramer [Myllyharju 2003]
Molecular weight in Arabidopsis thaliana: 35000 Da (1 * 35000, SDS-PAGE) [Tiainen 2005]
Temperature optimum in Arabidopsis thaliana: 30 °C (assay at) [Hieta 2002]
Cloning in Arabidopsis thaliana: the genome encodes six enzyme-like polypeptides, that show an identity of 21-27% to the catalitically important C-terminal regions of the human enzyme alpha-I and alpha-II subunits. Cloning of one of the genes, recombinant enzyme expressed in insect cells and in Escherichia coli [Hieta 2002]; expression in Sf9 cells [Tiainen 2005]
Reaction and mechanism in Mus musculus: procollagen L-proline + 2-oxoglutarate + O2 = procollagen trans-4-hydroxy-L-proline + succinate + CO2 (reaction mechanism involving ascorbate, which are not required for the hydroxylation reaction part, but for the uncoupled cedarboxylation, overview) [Myllyharju 2008]
Natural substrates and products in Mus musculus: procollagen L-proline + 2-oxoglutarate + O2 -> procollagen trans-4-hydroxy-L-proline + succinate + CO2 [Kukkola 2003, Myllyharju 2008, Cao 2016, Song 2019]; hypoxia-inducible transcription factor + 2-oxoglutarate + O2 -> hypoxia-inducible transcription factor trans-4-hydroxy-L-proline + succinate + CO2 (i.e. HIF, an alphabetaheterodimer, in which the stability of the alpha-subunit is regulated in an oxygen-dependent manner. Hydroxylation of one or two critical proline residues in the oxygen-dependent degradation domain leads to proteasomal degradation of the protein under normic conditions, while under hypoxic conditions the oxygen-requiring hydroxylation is inhibited and HIF-alpha escapes degradation and dimerizes with HIF-beta, overview) [Myllyharju 2008]
Substrates and products in Mus musculus: (Pro-Pro-Gly)n + 2-oxoglutarate + O2 -> (Pro-4-hydroxy-Pro-Gly)n + succinate + CO2 (n: 1,5,10; product: n: 1,5,10) [Kivirikko 1989, Helaakoski 1995]; (L-Pro-L-Pro-Gly)10 + 2-oxoglutarate + O2 <=> (L-Pro-L-Pro-Gly)10-trans-4-hydroxy-L-proline + succinate + CO2 [Helaakoski 1995]; hypoxia-inducible transcription factor + 2-oxoglutarate + O2 -> hypoxia-inducible transcription factor trans-4-hydroxy-L-proline + succinate + CO2 (i.e. HIF) [Myllyharju 2008]; substrate and ligand binding structures, overview [Myllyharju 2008]
Cofactors in Mus musculus: ascorbate [Kivirikko 1989, Kivirikko 1987]; ascorbate (recombinant type II enzyme tetramer: Km 0.34 mM) [Helaakoski 1995]
Metals and ions in Mus musculus: Fe2+ [Kivirikko 1989, Kivirikko 1987]; Fe2+ (recombinant type II enzyme tetramer: Km 0.004 mM) [Helaakoski 1995]; Fe2+ (required) [Myllyharju 2008, Cao 2016]
Activators (+) in Mus musculus: ascorbate (required for the decarboxylation reaction step) [Myllyharju 2008]; ascorbate (mainly stimulats P4HA1) [Song 2019]; LY83583 (might increase the enzymatic activity of prolyl 4-hydroxylases to increase type I collagen maturation. LY83583 activated prolyl 4-hydrolases differed from ascorbate-activated prolyl 4-hydroxylase in two aspects: (1) LY83583 activats both P4HA1 and P4HA2 involved in collagen maturation whereas ascorbate mainly stimulats P4HA1 in collagen maturation, (2) LY83583 does not induce N259 glycosylation on P4HA1 as ascorbate does) [Song 2019]; LY83583 (might increase the enzymatic activity of prolyl 4-hydroxylases to increase type I collagen maturation. LY83583 activated prolyl 4-hydrolases differs from ascorbate-activated prolyl 4-hydroxylase in two aspects: (1) LY83583 activats both P4HA1 and P4HA2 involved in collagen maturation whereas ascorbate mainly stimulats P4HA1 in collagen maturation, (2) LY83583 does not induce N259 glycosylation on P4HA1 as ascorbate does) [Song 2019]
Inhibitors (-) in Mus musculus: poly(L-proline) [Kivirikko 1989, Kivirikko 1987]; Pyridine 2,4-dicarboxylate [Kivirikko 1989, Kivirikko 1987]; poly(L-proline) (inhibitor, recombinant type II enzyme tetramer, MW: 7000 and 44000) [Helaakoski 1995]; Pyridine 2,4-dicarboxylate (inhibitory, recombinant type II enzyme tetramer) [Helaakoski 1995]; alpha,alpha'-dipyridyl (an Fe2+ chelator) [Myllyharju 2008]; Cd2+ (competitive versus Fe2+) [Myllyharju 2008]; ciclopirox olamine (an Fe2+ chelator) [Myllyharju 2008]; Co2+ (competitive versus Fe2+) [Myllyharju 2008]; desferrioxamine (an Fe2+ chelator) [Myllyharju 2008]; Ni2+ (competitive versus Fe2+) [Myllyharju 2008]; Zn2+ (competitive versus Fe2+) [Myllyharju 2008]
Ki in Mus musculus: 0.001 mM for Pyridine 2,4-dicarboxylate [Helaakoski 1995]; 0.03 mM for poly (L-proline) [Helaakoski 1995]; 0.3 mM for poly (L-proline) [Helaakoski 1995]
KM in Mus musculus: 0.012 mM for 2-oxoglutarate (recombinant type II enzyme tetramer) [Helaakoski 1995]; 0.045 mM for (L-Pro-L-Pro-Gly)10 (recombinant type II enzyme tetramer) [Helaakoski 1995]
Function in Mus musculus: physiological function (4-hydroxylation of proline is essential for the thermal stability of collagen triple helices, non-hydroxylated collagen polypeptide chains cannot form functional molecules in vivo. The enzyme also acts as hypoxia-inducible transcription factor, HIF, and occurs in three different isozyme forms) [Myllyharju 2008]; malfunction (PHD1-/- mice have statistically non-significant reductions in infarct volumes following middle cerebral artery occlusion compared with their littermates at this time-point in this model) [Chen 2012]; malfunction (PHD2+/- mice have significantly increased microvessel density, improved cerebral blood flow on reperfusion, and show significantly better functional outcomes and higher locomotor activity associated with significantly fewer apoptotic cells in the penumbra and significantly less blood-brain-barrier disruption with a trend to reduced infarct volumes 24 h after the middle cerebral artery occlusion than littermate controls) [Chen 2012]; malfunction (overexpression of prolyl-4-hydroxylase-alpha1 stabilizes but increases shear stress-induced atherosclerotic plaque in apolipoprotein E-deficient mice. After 2 weeks of lenti-P4Halpha1 treatment both low and oscillatory shear stress-induced plaques increase collagen and the thickness of fibrous cap and decreases macrophage accumulation but show no change in lipid accumulation) [Cao 2016]; physiological function (prolyl-4-hydroxylase (P4H) plays a central role in the synthesis of all known types of collagens, which are the most abundant constituent of the extracellular matrix in atherosclerotic plaque. Isozyme P4Halpha1 is a rate-limiting enzyme and is essential for collagen maturation and secretion) [Cao 2016]; malfunction after 2 weeks of a treatment with lentivirus-mediated P4Halpha1 construct that is transfected in carotid plaque induced in mice (atherosclerotic plaques in ApoE-/- mice) by perivascular collar placement, both early and advanced plaque exhibit stable characteristics, with increased collagen and smooth muscle cell content, reduced macrophage content, and no change in lipid content. Lenti-P4Ha1 treatment of early and advanced plaque substantially increases interstitial collagen content in the fibrous cap of plaque. It increases the carotid plaque size and the relative en face lesion area of the aorta in early but not advanced plaque, with reduced phosphatase and tensin homologue expression. The treatment reduces the expression of inflammatory cytokines and the production and activity of matrix metalloproteinase-9 and -2 in both early and advanced plaque. P4Halpha1 overexpression has a differential effect at various stages of plaque pathological progression [Huang 2015]
Function in Mus musculus: physiological function prolyl-4-hydroxylase-alpha1 improves the stability of advanced plaques but accelerates the atherosclerotic lesion formation of early plaques. Analysis of P4Halpha1 expression during the pathological course of atherosclerotic plaque development, and effect of P4Ha1 overexpression on vulnerability of early and advanced plaque in apolipoprotein E-deficient (ApoE2/2) mice, overview [Huang 2015]; malfunction (knockout of either P4ha1 or P4ha2 greatly reduces LY83583-stimulated type I collagen maturation whereas silencing of both P4ha1 and P4ha2 completely blocks LY83583-induced type I collagen maturation) [Song 2019]
Expression in Mus musculus: down-regulated (P4H alphaII or alphaIII null mice with 20% of wild-type enzyme activity do not show an abnormal phenotype, while P4H alpha I null mutants die at day E10.5 and show an overall developmental delay and rupture of the basement membranes due to a lack of collgane IV, overview) [Myllyharju 2008]
Localisation in Mus musculus: endoplasmic reticulum lumen [Myllyharju 2008]
Source tissue in Mus musculus: liver [Kivirikko 1987]; fibroblast [McGee 1972, Annunen 1998]; brain (expression of alpha-I and alpha-II subunits mRNAs) [Helaakoski 1995]; heart (expression of enzyme alpha-I and alpha-II subunits mRNAs) [Helaakoski 1995]; lung (expression of alpha-I and alpha-II subunits mRNAs) [Helaakoski 1995]; bone (represents about 45% of total enzyme activity) [Annunen 1998]; cartilage (represents 80% of total enzyme activity, the type II enzyme represents the main enzyme form) [Annunen 1998]; chondrocyte (represents at least about 70% of the total enzyme activity, the type II enzyme represents the main enzyme form) [Annunen 1998]; heart (the type I enzyme is the main enzyme form) [Annunen 1998]; kidney (the type I enzyme is the main enzyme form) [Annunen 1998]; liver (the type I enzyme is the main enzyme form) [Annunen 1998]; skeletal muscle (the type I enzyme is the main enzyme form) [Annunen 1998]; analysis of P4Halpha1 expression during the pathological course of atherosclerotic plaque development, and effect of P4Ha1 overexpression on vulnerability of early and advanced plaque in apolipoprotein E-deficient (ApoE2/2) mice, overview [Huang 2015]; embryonic fibroblast [Song 2019]
Post-translational modification in Mus musculus: glycoprotein (N259 glycosylation) [Song 2019]
Variants in Mus musculus: recombinant lentiviral-based overexpression of prolyl-4-hydroxylase-alpha1 in mice, the plaques show increased collgane accumulation but no difference of lipid accumulation. The protein expressions of TGF-beta1 are higher in lenti-P4Ha1 mice than in mock or lenti-EGFP mice. Overexpression of P4Ha1 reduced macrophage infiltration [Cao 2016]
Subunits in Mus musculus: tetramer (there are two forms of the alpha subunit) [Kivirikko 1989, Kivirikko 1987]; tetramer (newborn, SDS-PAGE, due to a larger carbohydrate content the alpha-subunit also exists in larger forms) [Kivirikko 1987]; the beta-subunit is identical to the beta-subunit of the chaperone protein disulfide isomerase, EC 5.3.4.1. The beta-subunit is responsible for keeping the catalytic alpha-subunit active, in non-aggregated conformation and for retaining the enzyme within the lumen of the endoplasmic reticulum via its C-terminal retention signal [Myllyharju 2008]; tetramer (alpha2beta2) [Myllyharju 2008]
Molecular weight in Mus musculus: 85000-105000 Da (inactive precursor of the enzyme, gel filtration) [McGee 1972]; 260000-300000 Da (gel filtration) [McGee 1972]
Storage in Mus musculus: inactive precursor of the enzyme, 0°C, 50% loss of activity, 1 week [McGee 1972]; inactive precursor of the enzyme, liquid N2, at least 1 month [McGee 1972]
Cloning in Mus musculus: cloning of the alpha-I subunit and of a second mouse alpha-subunit isoform, termed the alpha-II subunit, expression of the alpha-II subunit together with human protein disulfide isomerase/beta subunit in insect cells by baculovirus vectors [Helaakoski 1995]; gene P4ha1, quantitative real-time PCR enzyme expression analysis [Cao 2016]; gene P4ha1 [Huang 2015]
Purification in Mus musculus: separation of the enzyme from the inactive precursor of the enzyme, using ammonium sulfate precipitation and column chromatography on DEAE-Sephadex A-50 and Agarose A-1.5m columns [McGee 1972]
Application in Mus musculus: medicine (enzyme P4Halpha1 overexpression might be a potential therapeutic target in stabilizing vulnerable plaques to prevent rupture and erosion of atherosclerotic plaque and thus thrombosis) [Cao 2016]; medicine P4Halpha1 overexpression might be a valuable therapeutic modality in stabilizing advanced but not early plaque because of the adverse event of accelerated lesion formation [Huang 2015]
Reaction and mechanism in Caenorhabditis elegans: procollagen L-proline + 2-oxoglutarate + O2 = procollagen trans-4-hydroxy-L-proline + succinate + CO2 (reaction mechanism involving ascorbate, which not required for the hydroxylation reaction part, but for the uncoupled cedarboxylation, overview) [Myllyharju 2008]
Natural substrates and products in Caenorhabditis elegans: procollagen L-proline + 2-oxoglutarate + O2 -> procollagen trans-4-hydroxy-L-proline + succinate + CO2 [Kukkola 2004, Myllyharju 2003, Myllyharju 2008]; hypoxia-inducible transcription factor + 2-oxoglutarate + O2 -> hypoxia-inducible transcription factor trans-4-hydroxy-L-proline + succinate + CO2 (i.e. HIF, an alphabetaheterodimer, in which the stability of the alpha-subunit is regulated in an oxygen-dependent manner. Hydroxylation of one or two critical proline residues in the oxygen-dependent degradation domain leads to proteasomal degradation of the protein under normic conditions, while under hypoxic conditions the oxygen-requiring hydroxylation is inhibited and HIF-alpha escapes degradation and dimerizes with HIF-beta, overview) [Myllyharju 2008]
Substrates and products in Caenorhabditis elegans: (L-Pro-L-Pro-Gly)10 + 2-oxoglutarate + O2 <=> (L-Pro-L-Pro-Gly)10-trans-4-hydroxy-L-proline + succinate + CO2 [Veijola 1994, Kukkola 2004, Myllyharju 2003]; (Pro-Pro-Gly)n + 2-oxoglutarate + O2 -> (Pro-4-hydroxy-Pro-Gly)n + succinate + CO2 (n: 1,5,10; product: n: 1,5,10) [Veijola 1994]; poly(L-Pro) + 2-oxoglutarate + O2 -> poly(4-hydroxyproline) + succinate + CO2 (do not serve as substrate, assayed with recombinant enzyme) [Veijola 1994]; (L-Pro-L-Pro-Gly)5 + 2-oxoglutarate + O2 <=> (L-Pro-L-Pro-Gly)5-trans-4-hydroxy-L-proline + succinate + CO2 [Kukkola 2004]; (Pro-Pro-Gly)10 L-proline + 2-oxoglutarate + O2 -> (Pro-Pro-Gly)10 trans-4-hydroxy-L-proline + succinate + CO2 [Kukkola 2004, Myllyharju 2003]; (Pro-Pro-Gly)2 L-proline + 2-oxoglutarate + O2 -> (Pro-Pro-Gly)2 trans-4-hydroxy-L-proline + succinate + CO2 [Kukkola 2004]; 100-amino acid alpha1(I) collagen fragment + 2-oxoglutarate + O2 <=> ? [Kukkola 2004]; 100-amino acid alpha1(I) collagen fragment L-proline + 2-oxoglutarate + O2 -> 100-amino acid alpha1(I) collagen fragment trans-4-hydroxy-L-proline + succinate + CO2 [Kukkola 2004]; 510-amino acid alpha1(I) collagen fragment + 2-oxoglutarate + O2 <=> ? [Kukkola 2004]; 510-amino acid alpha1(I) collagen fragment L-proline + 2-oxoglutarate + O2 -> 510-amino acid alpha1(I) collagen fragment trans-4-hydroxy-L-proline + succinate + CO2 [Kukkola 2004]; 2-oxoglutarate + O2 + ascorbate -> succinate + dehydroascorbate + CO2 + H2O [Myllyharju 2003]; (L-Pro-L-Glu-L-Pro-L-Pro-L-Ala)5 L-proline + 2-oxoglutarate + O2 -> (L-Pro-L-Glu-L-Pro-L-Pro-L-Ala)5 trans-4-hydroxy-L-proline + succinate + CO2 [Keskiaho 2008]; (L-Pro-L-Pro-Gly)10 L-proline + 2-oxoglutarate + O2 -> (L-Pro-L-Pro-Gly)10 trans-4-hydroxy-L-proline + succinate + CO2 (44.8% of the activity with (L-Pro-L-Glu-L-Pro-L-Pro-L-Ala)5 L-proline) [Keskiaho 2008]; L-Ala-(L-Pro)4-Gly-L-Ile-L-Pro-Gly-L-Tyr-(L-Pro)2-L-Ala-(L-Pro)4-Gly-L-Val-Gly-(L-Pro)4-L-Gln-Gly L-proline + 2-oxoglutarate + O2 -> L-Ala-(L-Pro)4-Gly-L-Ile-L-Pro-Gly-L-Tyr-(L-Pro)2-L-Ala-(L-Pro)4-Gly-L-Val-Gly-(L-Pro)4-L-Gln-Gly trans-4-hydroxy-L-proline + succinate + CO2 (product: peptide substrate representing proline-rich proteins expressed in the pharyngeal gland cells. 380% of the activity with (L-Pro-L-Glu-L-Pro-L-Pro-L-Ala)5 L-proline) [Keskiaho 2008]; L-Pro-L-Ile-(L-Pro)7-L-Leu-L-Pro-L-Gln-L-Asn-L-Leu-L-Ser-Gly-L-Ala-L-Pro L-proline + 2-oxoglutarate + O2 -> L-Pro-L-Ile-(L-Pro)7-L-Leu-L-Pro-L-Gln-L-Asn-L-Leu-L-Ser-Gly-L-Ala-L-Pro trans-4-hydroxy-L-proline + succinate + CO2 (product: peptide substrate representing proline-rich proteins expressed in the pharyngeal gland cells. 610% of the activity with (L-Pro-L-Glu-L-Pro-L-Pro-L-Ala)5 L-proline) [Keskiaho 2008]
Substrates and products in Caenorhabditis elegans: poly(L-Pro) + 2-oxoglutarate + O2 -> poly(trans-4-hydroxy-L-proline) + succinate + CO2 (Mr 30000-40000 Da, 15% of the activity with (L-Pro-L-Glu-L-Pro-L-Pro-L-Ala)5 L-proline) [Keskiaho 2008]; poly(L-Pro) + 2-oxoglutarate + O2 -> poly(trans-4-hydroxy-L-proline) + succinate + CO2 (Mr 5000-10000 Da, 5, 24% of the activity with (L-Pro-L-Glu-L-Pro-L-Pro-L-Ala)5 L-proline) [Keskiaho 2008]; hypoxia-inducible transcription factor + 2-oxoglutarate + O2 -> hypoxia-inducible transcription factor trans-4-hydroxy-L-proline + succinate + CO2 (i.e. HIF) [Myllyharju 2008]; substrate and ligand binding structures, overview [Myllyharju 2008]
Cofactors in Caenorhabditis elegans: ascorbate (recombinant enzyme, Km: 0.3 mM) [Veijola 1994]; ascorbate (complex of recombinant subunits PHY-4.1 and PDI2, Km value 0.04 mM) [Keskiaho 2008]
Metals and ions in Caenorhabditis elegans: Fe2+ (recombinant enzyme: Km 0.005 mM) [Veijola 1994]; Fe2+ (required for activity) [Kukkola 2004, Myllyharju 2003]; Fe2+ (complex of recombinant subunits PHY-4.1 and PDI2, Km value 0.01 mM) [Keskiaho 2008]; Fe2+ (required) [Myllyharju 2008]
Activators (+) in Caenorhabditis elegans: ascorbate (required for activity) [Kukkola 2004, Myllyharju 2003]; ascorbate (required for the decarboxylation reaction step) [Myllyharju 2008]
Inhibitors (-) in Caenorhabditis elegans: poly(L-proline) (not inhibitory) [Veijola 1994]; Pyridine 2,4-dicarboxylate (recombinant enzyme, competitive inhibitor with respect to Fe2+ and 2-oxoglutarate) [Veijola 1994]; Zn2+ (recombinant enzyme, competitive inhibition with respect to Fe2+ and 2-oxoglutarate) [Veijola 1994]; alpha,alpha'-dipyridyl (an Fe2+ chelator) [Myllyharju 2008]; Cd2+ (competitive versus Fe2+) [Myllyharju 2008]; ciclopirox olamine (an Fe2+ chelator) [Myllyharju 2008]; Co2+ (competitive versus Fe2+) [Myllyharju 2008]; desferrioxamine (an Fe2+ chelator) [Myllyharju 2008]; Ni2+ (competitive versus Fe2+) [Myllyharju 2008]; Zn2+ (competitive versus Fe2+) [Myllyharju 2008]; 4-oxo-5,6-epoxyhexanoate (Caenorhabditis elegans exposed to the esterified epoxy ketone displays the phenotype of a worm lacking P4H) [Vasta 2013]
KM in Caenorhabditis elegans: 0.015 mM for (L-Pro-L-Pro-Gly)10 (recombinant enzyme) [Veijola 1994]; 0.02 mM for 2-oxoglutarate (recombinant enzyme) [Veijola 1994]; 0.0002 mM for 510-amino acid alpha1(I) collagen fragment (PHY-1/PHY-2/(PDI-2)2 P4H tetramer) [Kukkola 2004]; 0.001 mM for Fe2+ [Kukkola 2004]; 0.006 mM for 100-amino acid alpha1(I) collagen fragment (PHY-1/PHY-2/(PDI-2)2 P4H tetramer) [Kukkola 2004]; 0.025 mM for (L-Pro-L-Pro-Gly)10 (PHY-1/PHY-2/(PDI-2)2 P4H tetramer) [Kukkola 2004]; 0.08 mM for 2-oxoglutarate [Kukkola 2004, Myllyharju 2003]; 0.66 mM for (L-Pro-L-Pro-Gly)5 (PHY-1/PHY-2/(PDI-2)2 P4H tetramer) [Kukkola 2004]; 0.002 mM for Fe2+ [Myllyharju 2003]; 0.02 mM for (L-Pro-L-Pro-Gly)10 [Myllyharju 2003]; 0.35 mM for ascorbate [Myllyharju 2003]; 0.03 mM for 2-oxoglutarate (complex of recombinant subunits PHY-4.1 and PDI2) [Keskiaho 2008]; 0.11 mM for poly(L-Pro) (Mr 30000-40000 da, complex of recombinant subunits PHY-4.1 and PDI2) [Keskiaho 2008]; 0.22 mM for poly(L-Pro) (Mr 5000-10000 Da, complex of recombinant subunits PHY-4.1 and PDI2) [Keskiaho 2008]; 0.25 mM for (L-Pro-L-Glu-L-Pro-L-Pro-L-Ala)5 L-proline (complex of recombinant subunits PHY-4.1 and PDI2) [Keskiaho 2008]; 2.5 mM for (L-Pro-L-Pro-Gly)10 L-proline (complex of recombinant subunits PHY-4.1 and PDI2) [Keskiaho 2008]
Function in Caenorhabditis elegans: physiological function (4-hydroxylation of proline is essential for the thermal stability of collagen triple helices, non-hydroxylated collagen polypeptide chains cannot form functional molecules in vivo. The enzyme also acts as hypoxia-inducible transcription factor, HIF, and occurs in a single isozyme form) [Myllyharju 2008]
Post-translational modification in Caenorhabditis elegans: glycoprotein (recombinant alpha subunit PHY4.1 is partly N-glycosylated) [Keskiaho 2008]; proteolytic modification (sequence contains a GP67 signal peptide) [Keskiaho 2008]
Variants in Caenorhabditis elegans: D405 (inactivation of catalytic site in PHY-2 subunit, 8% of wild-type PHY-1/PHY-2/(PDI-2)2 P4H tetramer activity) [Kukkola 2004]; D407N (inactivation of catalytic site in PHY-1 subunit, 5% of wild-type PHY-1/PHY-2/(PDI-2)2 P4H tetramer activity) [Kukkola 2004]; L484A (lysine of PHY-2 that binds the C-5 carboxyl group of 2-oxoglutarate, 27% of wild-type PHY-1/PHY-2/(PDI-2)2 P4H tetramer activity) [Kukkola 2004]; L486A (lysine of PHY-1 that binds the C-5 carboxyl group of 2-oxoglutarate, 25% of wild-type PHY-1/PHY-2/(PDI-2)2 P4H tetramer activity) [Kukkola 2004]; co-expression of PHY-4.1, product of alpha subunit-like gene Y43F8B.4, and beta-subunit protein-disulfide isomerase PDI2 results in active (PHY-4.1)2(PDI2)2 tetramers and in PHY-4.1/PDI2 dimers. Contrary to alpha subunits PHY-1, PHY-2, PHY-3, tetramers containing PHY-4.1 are able to hydroxylate poly(L-Pro) and other proline-rich peptides [Keskiaho 2008]
Subunits in Caenorhabditis elegans: dimer (recombinant enzyme, alpha beta, ratio: 1 to 1) [Veijola 1994]; tetramer (PHY-1,PHY-2,(PDI)2 subunits) [Kukkola 2004]; tetramer [Myllyharju 2003]; dimer (and tetramer, 1 * alpha subunit PHY4.1 + 1 * beta subunit PDI2, SDS-PAGE of recombinant protein) [Keskiaho 2008]; tetramer (and dimer, 2 * alpha subunit PHY4.1 + 2 * beta subunit PDI2, SDS-PAGE of recombinant protein) [Keskiaho 2008]
Molecular weight in Caenorhabditis elegans: 120000 Da (recombinant enzyme, gel filtration) [Veijola 1994]; 90000 Da (PAGE) [Keskiaho 2008]; 180000 Da (PAGE) [Keskiaho 2008]
Cloning in Caenorhabditis elegans: cloning of the alpha subunit of the enzyme, expression of the alpha subunit together with human protein disulfide isomerase/beta subunit in insect cells by baculovirus vectors [Veijola 1994]; expression of PHY-1/PHY-2/(PDI-2)2 P4H tetramer in insect cells [Kukkola 2004]; co-expression of PHY-4.1, product of alpha subunit-like gene Y43F8B.4, and beta-subunit protein-disulfide isomerase PDI2, in Sf9 cell [Keskiaho 2008]
Purification in Caenorhabditis elegans: of the recombinant enzyme, using anion exchange chromatography on a DEAE-cellulose column and two gel filtration steps [Veijola 1994]

Enzyme: EC 1.14.11.2: procollagen-proline 4-dioxygenase.
Names used in Arabidopsis thaliana: At-P4H-2 [Tiainen 2005]; AT-P4H-1 [Myllyharju 2003]; P4H [Konkina 2021]; prolyl-4-hydroxylases [Konkina 2021]
Protein in Mus musculus: studied in [Kivirikko 1989, Kivirikko 1987, McGee 1972, Helaakoski 1995, Annunen 1998, Myllyharju 2008, Chen 2012]; P4ha3 (Q6W3F0) [Kukkola 2003]; P4ha1 (Q60715) [Cao 2016, Huang 2015]; P4ha1 (Q60715), P4ha2 (Q60716) (P4ha1 (Q60715): prolyl 4-hydroxylase subunit alpha-1; P4ha2 (Q60716): prolyl 4-hydroxylase subunit alpha-2) [Song 2019]
Names used in Mus musculus: C-P4H alpha(III) [Kukkola 2003]; the enzyme belongs to the P4H enzyme family of the 2-oxoglutarate-dependent dioxygenases [Myllyharju 2008]; P4H [Myllyharju 2008]; prolyl 4-hydroxylase [Myllyharju 2008, Song 2019]; PHD1 [Chen 2012]; PHD2 [Chen 2012]; P4ha1 [Cao 2016, Song 2019]; prolyl-4-hydroxylase-alpha1 [Cao 2016, Huang 2015]; P4Halpha1 [Huang 2015]; P4ha2 [Song 2019]
Protein in Caenorhabditis elegans: studied in [Veijola 1994, Kukkola 2004, Vasta 2013]; phy-2 (Q20065) (alpha-2 subunit) [Myllyharju 2003]; PHY-4.1, product of alpha subunit-like gene Y43F8B.4 [Keskiaho 2008]; 4 isozymes [Myllyharju 2008]
Names used in Caenorhabditis elegans: P4H [Kukkola 2004, Myllyharju 2008, Vasta 2013]; CePHY-1/PHY-2/PDI2 [Myllyharju 2003]; the enzyme belongs to the P4H enzyme family of the 2-oxoglutarate-dependent dioxygenases [Myllyharju 2008]; prolyl 4-hydroxylase [Myllyharju 2008]; collagen prolyl 4-hydroxylase [Vasta 2013]

References:
[Kivirikko 1989] Kivirikko, K.I.; Myllylä, R.; Pihlajaniemi, T. Protein hydroxylation: prolyl 4-hydroxylase, an enzyme with four cosubstrates and a multifunctional subunit (1989), FASEB J., 3, 1609-1617.
[Kivirikko 1987] Kivirikko, K.I.; Myllylä, R. Recent developments in posttranslational modification: intracellular processing (1987), Methods Enzymol., 144, 96-114.
[McGee 1972] McGee, J.O'D.; Udenfriend, S. Partial purification and characterization of peptidyl proline hydroxylase precursor from mouse fibroblasts (1972), Arch. Biochem. Biophys., 152, 216-221.
[Veijola 1994] Veijola, J.; Koivunen, P.; Annunen, P.; Pihlajaniemi, T.; Kivirikko, K.I. Cloning, baculovirus expression, and characterization of the a subunit of prolyl 4-hydroxylase from the nematode Caenorhabditis elegans. This a subunit forms an active ab dimer with the human protein disulfide isomerase/b subunit (1994), J. Biol. Chem., 269, 26746-26753.
[Helaakoski 1995] Helaakoski, T.; Annunen, P.; Vuori, K.; MacNeil, I.A.; Pihlajaniemi, T.; Kivirikko, K.I. Cloning, baculovirus expression, and characterization of a second mouse prolyl 4-hydroxylase a-subunit isoform: formation of an a2b2 tetramer with the protein disulfide-isomerase/b subunit (1995), Proc. Natl. Acad. Sci. USA, 92, 4427-4431.
[Annunen 1998] Annunen, P.; Autio-Harmainen, H.; Kivirikko, K.I. The novel type II prolyl 4-hydroxylase is the main enzyme form in chondrocytes and capillary endothelial cells, whereas the type I enzyme predominates in most cells (1998), J. Biol. Chem., 273, 5989-5992.
[Hieta 2002] Hieta, R.; Myllyharju, J. Cloning and characterization of a low molecular weight prolyl 4-hydroxylase from Arabidopsis thaliana. Effective hydroxylation of proline-rich, collagen-like, and hypoxia-inducible transcription factor a-like peptides (2002), J. Biol. Chem., 277, 23965-23971.
[Kukkola 2003] Kukkola, L.; Hieta, R.; Kivirikko, K.I.; Myllyharju, J. Identification and characterization of a third human, rat, and mouse collagen prolyl 4-hydroxylase isoenzyme (2003), J. Biol. Chem., 278, 47685-47693.
[Kukkola 2004] Kukkola, L.; Koivunen, P.; Pakkanen, O.; Page, A.P.; Myllyharju, J. Collagen prolyl 4-hydroxylase tetramers and dimers show identical decreases in Km values for peptide substrates with increasing chain length: mutation of one of the two catalytic sites in the tetramer inactivates the enzyme by more than half (2004), J. Biol. Chem., 279, 18656-18661.
[Tiainen 2005] Tiainen, P.; Myllyharju, J.; Koivunen, P. Characterization of a second Arabidopsis thaliana prolyl 4-hydroxylase with distinct substrate specificity (2005), J. Biol. Chem., 280, 1142-1148.
[Myllyharju 2003] Myllyharju, J. Prolyl 4-hydroxylases, the key enzymes of collagen biosynthesis (2003), Matrix Biol., 22, 15-24.
[Keskiaho 2008] Keskiaho, K.; Kukkola, L.; Page, A.P.; Winter, A.D.; Vuoristo, J.; Sormunen, R.; Nissi, R.; Riihimaa, P.; Myllyharju, J. Characterization of a novel Caenorhabditis elegans prolyl 4-hydroxylase with a unique substrate specificity and restricted expression in the pharynx and excretory duct (2008), J. Biol. Chem., 283, 10679-10689.
[Myllyharju 2008] Myllyharju, J. Prolyl 4-hydroxylases, key enzymes in the synthesis of collagens and regulation of the response to hypoxia, and their roles as treatment targets (2008), Ann. Med., 40, 402-417.
[Vasta 2013] Vasta, J.D.; Higgin, J.J.; Kersteen, E.A.; Raines, R.T. Bioavailable affinity label for collagen prolyl 4-hydroxylase (2013), Bioorg. Med. Chem., 21, 3597-3601.
[Chen 2012] Chen, R.L.; Nagel, S.; Papadakis, M.; Bishop, T.; Pollard, P.; Ratcliffe, P.J.; Pugh, C.W.; Buchan, A.M. Roles of individual prolyl-4-hydroxylase isoforms in the first 24 hours following transient focal cerebral ischaemia: insights from genetically modified mice (2012), J. Physiol., 590, 4079-4091.
[Cao 2016] Cao, X.Q.; Liu, X.X.; Li, M.M.; Zhang, Y.; Chen, L.; Wang, L.; Di, M.X.; Zhang, M. Overexpression of prolyl-4-hydroxylase-alpha1 stabilizes but increases shear stress-induced atherosclerotic plaque in apolipoprotein E-deficient mice (2016), Dis. Markers, 2016, 1701637 .
[Huang 2015] Huang, X.; Liu, X.; Song, J.; Wang, L.; Liu, X.; Qu, H.; Wang, S.; Zhang, C.; Zhang, Y.; Zhang, M. Prolyl-4-hydroxylase-alpha1 improves the stability of advanced plaques but accelerates the atherosclerotic lesion formation of early plaques (2015), Eur. Heart J., 17, C49-C58 .
[Song 2019] Song, W.; Yang, C.; Zhu, C.; Morris, P.; Zhang, X. Crystal structure and expression patterns of prolyl 4-hydroxylases from Phytophthora capsici (2019), Biochem. Biophys. Res. Commun., 508, 1011-1017 .
[Konkina 2021] Konkina, A.; Klepadlo, M.; Lakehal, A.; Zein, Z.E.; Krokida, A.; Botros, M.; Iakovidis, M.; Chernobavskiy, P.; Elfatih Zerroumda, M.; Tsanakas, G.; Petrakis, N.; Dourou, A.M.; Kalaitzis, P. An Arabidopsis prolyl 4-hydroxylase is involved in the low oxygen response (2021), Front. Plant Sci., 12, 637352 .